Organisms with evidence: Chlamydomonas reinhardtii, Arabidopsis thaliana, Avena sativa
Source: PlantCyc 17.0

Steps:
1. chlorophyllide a2 + NADPH + H+ => chlorophyllide a + NADP+ (EC 1.3.1.75)
   no enzyme is linked to this step in the database
2. chlorophyllide a + phytyl pyrophosphate + H+ <=> chlorophyll a + pyrophosphate (EC 2.5.1.62)
   enzyme: chlorophyll synthase [Oryza sativa], encoded by LOC_Os05g28200.1 (LOC_OS05G28200); evidence: PMID 17535821. Note: Chlorophyll (Chl) synthase catalyzes esterification of chlorophyllide to complete the last step of Chl biosynthesis. A rice (Oryza Sativa) Chl-deficient mutant, yellow-green leaf1 (ygl1), have been isolated, showing yellow-green leaves in young plants with decreased Chl synthesis, increased level of tetrapyrrole intermediates, and delayed chloroplast development. Genetic analysis demonstrated that the phenotype of ygl1 was caused by a recessive mutation in a nuclear gene. The ygl1 locus was mapped to chromosome 5 and isolated by map-based cloning. Sequence analysis revealed that it encodes the Chl synthase and its identity was verified by transgenic complementation. A missense mutation was found in a highly conserved residue of YGL1 in the ygl1 mutant, resulting in reduction of the enzymatic activity. YGL1 is constitutively expressed in all tissues, and its expression is not significantly affected in the ygl1 mutant. Interestingly, the mRNA expression of the cab1R gene encoding the Chl a/b-binding protein was severely suppressed in the ygl1 mutant. Moreover, the expression of some nuclear genes associated with Chl biosynthesis or chloroplast development was also affected in ygl1 seedlings. These results indicate that the expression of nuclear genes encoding various chloroplast proteins might be feedback regulated by the level of Chl or Chl precursors.
   enzyme: chlorophyll synthetase [Avena sativa], encoded by Chl G; evidence: PMID 11501754, 7408876. Note: The Avena sativa gene ChlG was isolated from four days-old etiolated seedlings, and shown to encode for an enzyme with chlorophyll synthetase activity when heterologously expressed in E. coli. The enzyme catalyzes the esterification of chlorophyllides a (chlorophyllide b not tested)with either geranylgeranyl pyrophosphate (GGPP) or phytyl pyrophosphate (PhyPP). Avena etioplast membrane preparations were shown to accept not only the diphosphates GGPP and PhyPP but also the monophosphates GGMP and PhyMP, and the non-phosphorylated alcohols geranylgeraniol and phytol (in the presence of ATP). Comparatively, the recombinant enzyme did not accept the free alcohols even with large excess of ATP in the assay. Mg2+ was shown to be required for enzyme activity and is tightly bound to the enzyme.
   enzyme: chlorophyll synthetase [Arabidopsis thaliana], encoded by G4 (AT3G51820); evidence: PMID 8552034. Note: The Arabidopsis gene G4 was isolated from etiolated seedlings, and shown to encode for an enzyme with chlorophyll synthetase activity when heterologously expressed in E. coli. The enzyme catalyzes the esterification of both chlorophyllides a and b with identical efficiency. However their esterification was shown to occur faster in the presence of geranylgeranyl pyrophosphate (GGPP) than phytyl pyrophosphate (PhyPP). The following values were assessed for the initial esterification: 8.5 pmol.min^-1.mg^-1 protein for ChlaGG and ChlbGG, and only 3.0 and 4.0 pmol.min^-1.mg^-1 protein for ChlaPhy and ChlbPhy, respectively. The esterification continued with both GGPP and PhyPP until about 90% of the substrates were esterified (20-40 min for GGPP and 40-60 min for PhyPP). The reactions stopped after about 60 min, at which time no significant difference in the yield of products esterified with PP and Phy was detectable.

Genes (3): LOC_Os05g28200.1, Chl G, G4

This is the pathway chlorophyll a biosynthesis I

Identifier: PWY-5086
Pathway class: Chlorophyll a Biosynthesis
Linked pathways: chlorophyllide a -> 3,8-divinyl-chlorophyllide a biosynthesis I (aerobic, light-dependent)
Expected taxonomic range: Rhodophyta; Cyanobacteriota; Euglenozoa; Viridiplantae
References: PMID 20798996, 12530542, 11501754

Summary:
General Information: chlorophyll a (Chla) and chlorophyll b (Chlb) are light harvesting pigments that function to capture photons and transfer them to the reaction centers. Chla and Chlb share the same structure except for the side chain at C-7 which is a methyl group in Chla and a formyl group in Chlb. Chla biosynthesis occurs via a number of routes including the esterification of chlorophyllide a with phytyl diphosphate (this pathway). chlorophyll a is found in all green plants, cyanobacteria, euglenozoa, and all photosynthetic algae. Enzyme Information: The enzyme responsible for the esterification reaction (chlorophyll synthase) was shown to prefer phytyl diphosphate to geranylgeranyl diphosphate as cosubstrate, and could perform the esterification reaction both with Chla and Chlb.
